Text mining of the figure suggests these Homo sapiens genes: MAL, CIT, ACE

Caption: NTP represents nucleotide triphosphate, where N = A, U, G, C. Part (a) shows the Glycolysis and the Oxidative Pentose Phosphate pathways, whereas part (b) shows the mixed acid fermentation pathway. The enzyme names are represented in red, whereas the pathway names are represented in blue.
Paper: Prediction of reaction knockouts to maximize succinate production by Actinobacillus succinogenes. Ambarish Nag, et al. PLoS One. 2018;13(1):e0189144. PMC5790215, Fig 1
Pathway figure: Prediction of reaction knockouts to maximize succinate production by Actinobacillus succinogenes
